# 20,26-Dihydroxyecdysone
KEGG compound C16500
Also called: (2beta,3beta,5beta,22R)-2,3,14,20,22,25,26-Heptahydroxycholest-7-en-6-one

## Properties
  Formula: C27H44O8
  Exact mass: 496.3036
  Mol weight: 496.63

## Reactions
  20-Hydroxyecdysone <=> 20,26-Dihydroxyecdysone (R08143, EC 1.14.-.-)

## Pathways
  Insect hormone biosynthesis (map00981)

## Classification
  Lipids > ST  Sterol lipids > ST01 Sterols > ST0101 Cholesterol and derivatives

## Cross-references
  CAS: 19458-46-9
  PubChem: 47205796
  ChEBI: 19793
  LIPIDMAPS: LMST01010184
  J-GLOBAL: J16.079B
